MNXR199012: reaction in the MetaNetX namespace

Reaction: UDP (MNXM1102130) + G13199 (MNXM1566050) = G13198 (MNXM1566049) + UDP-N-acetyl-D-galactosamine (MNXM730213)
Not balanced or not checked.
EC numbers: 2.4.1.-

The same reaction in each source database:
- KEGG R12820: UDP-N-acetyl-D-galactosamine + G13198 <=> UDP + G13199
